MNXR117971: reaction in the MetaNetX namespace

Reaction: CO2 + a methyl ketone = a 3-oxoacid
Not balanced or not checked.
Compounds:
- CO2 (MNXM13; chebi:16526), CO2, charge 0, SMILES O=C=O
- a methyl ketone (named as in the source reaction)
- a 3-oxoacid (MNXM729544; metacycM:CPD-12642), C4H4O3*, charge -1, SMILES [*]CC(=O)CC(=O)[O-]
EC numbers: 4.1.1

The same reaction in each source database:
- MetaCyc RXN-13248: a 3-oxoacid + H+ => a methyl ketone + CO2
